Aflatoxin B1 (part 7 of 7)
Homo sapiens, Comparative Toxicogenomics Database, MeSH D016604

- [Aflatoxin B1 co-treated with deoxynivalenol] affects the reaction [Zearalenone results in decreased cell growth], in Caco-2 Cells (PMID 30668976)
- Aflatoxin B1 promotes the reaction [deoxynivalenol results in decreased cell growth], in Caco-2 Cells (PMID 30668976)
- Aflatoxin B1 results in decreased cell growth, in Hep G2 Cells (PMID 18636399)
- Aflatoxin B1 results in decreased cell growth, in Caco-2 Cells (PMID 30668976)
- [deoxynivalenol co-treated with Zearalenone] affects the reaction [Aflatoxin B1 results in decreased cell growth], in Caco-2 Cells (PMID 30668976)
- deoxynivalenol promotes the reaction [Aflatoxin B1 results in decreased cell growth], in Caco-2 Cells (PMID 30668976)
- Zearalenone affects the reaction [Aflatoxin B1 results in decreased cell growth], in Caco-2 Cells (PMID 30668976)
- [Zearalenone co-treated with Aflatoxin B1] affects the reaction [deoxynivalenol results in decreased cell growth], in Caco-2 Cells (PMID 30668976)
- Aflatoxin B1 results in decreased cell population proliferation, in Hep G2 Cells (PMID 24211421, 28943387)
- Aflatoxin B1 results in decreased cell population proliferation, in Hepatocytes, Cell Line (PMID 23850736)
- Aflatoxin B1 results in decreased cell population proliferation, in Liver, Cell Line, Transformed (PMID 28943387)
- Aflatoxin B1 results in decreased cell population proliferation, in Caco-2 Cells (PMID 32106047)
- IDH3A protein inhibits the reaction [Aflatoxin B1 results in decreased cell population proliferation], in Hep G2 Cells (PMID 24211421)
- Aflatoxin B1 affects cellular calcium ion homeostasis, in Neurons, Cell Line, Tumor (PMID 34748853)
- [Aflatoxin B1 affects cellular calcium ion homeostasis] which results in increased abundance of Calcium, in Neurons, Cell Line, Tumor (PMID 34748853)
- Aflatoxin B1 results in decreased cellular metabolic process, in Fetus, Hepatocytes, Cell Line, Transformed (PMID 32607778)
- Aflatoxin B1 results in decreased cellular metabolic process, in HeLa Cells (PMID 33984424)
- Aflatoxin B1 results in decreased cellular metabolic process, in HEK293 Cells (PMID 34089297)
- Aflatoxin B1 results in decreased cellular metabolic process, in Neurons, Cell Line, Tumor (PMID 34748853)
- Aflatoxin B1 results in decreased cellular metabolic process, in Hepatocytes, Cell Line, Transformed (PMID 34396909)
- bergamottin inhibits the reaction [[CYP1A1 protein results in increased susceptibility to Aflatoxin B1] which results in decreased cellular metabolic process], in Bronchi, Epithelial Cells, Cell Line, Transformed (PMID 38382706)
- [CYP1A1 protein co-treated with Aflatoxin B1 co-treated with Benzo(a)pyrene] results in decreased cellular metabolic process, in Bronchi, Epithelial Cells, Cell Line, Transformed (PMID 38382706)
- [CYP1A1 protein co-treated with Aflatoxin B1] results in decreased cellular metabolic process, in Bronchi, Epithelial Cells, Cell Line, Transformed (PMID 38382706)
- [CYP1A1 protein results in increased susceptibility to Aflatoxin B1] which results in decreased cellular metabolic process, in Bronchi, Epithelial Cells, Cell Line, Transformed (PMID 38382706)
- [CYP1A2 protein results in increased susceptibility to Aflatoxin B1] which results in decreased cellular metabolic process, in Lung, Cell Line, Transformed (PMID 31733235)
- Aflatoxin B1 results in increased cellular response to DNA damage stimulus, in Hep G2 Cells (PMID 26739636, 27017951, 28882572)
- Aflatoxin B1 results in increased cellular response to DNA damage stimulus, in Liver, Cell Line, Tumor (PMID 29218508)
- Aflatoxin B1 results in increased cellular response to DNA damage stimulus, in Hepatocytes, Cell Line, Tumor (PMID 29218508)
- Aflatoxin B1 results in increased cellular response to DNA damage stimulus, in Liver, Cells (PMID 29549414)
- Aflatoxin B1 results in increased cellular response to DNA damage stimulus, in Hep G2 Cells, Spheroids, Cellular (PMID 31542801)
- Aflatoxin B1 results in increased cellular response to DNA damage stimulus, in HEK293 Cells (PMID 34089297)
- Aflatoxin B1 results in increased cellular response to DNA damage stimulus, in Hepatocytes, Cell Line, Transformed, Spheroids, Cellular (PMID 34762139)
- AHR protein affects the reaction [Aflatoxin B1 results in increased cellular response to DNA damage stimulus], in Hep G2 Cells (PMID 28882572)
- ARNT protein affects the reaction [Aflatoxin B1 results in increased cellular response to DNA damage stimulus], in Hep G2 Cells (PMID 28882572)
- gluconic acid inhibits the reaction [Aflatoxin B1 results in increased cellular response to DNA damage stimulus], in Hep G2 Cells (PMID 27017951)
- TP53 protein affects the reaction [Aflatoxin B1 results in increased cellular response to DNA damage stimulus], in Hep G2 Cells (PMID 28882572)
- [Zinc Sulfate co-treated with gluconic acid] inhibits the reaction [Aflatoxin B1 results in increased cellular response to DNA damage stimulus], in Hep G2 Cells (PMID 27017951)
- Zinc Sulfate inhibits the reaction [Aflatoxin B1 results in increased cellular response to DNA damage stimulus], in Hep G2 Cells (PMID 27017951)
- [CYP1A2 protein results in increased susceptibility to Aflatoxin B1] which results in increased chromosome segregation, in Lung, Fibroblasts, Cell Line (PMID 27913846)
- [[POR protein co-treated with CYP3A4 protein] results in increased susceptibility to Aflatoxin B1] which results in increased chromosome segregation, in Lung, Fibroblasts, Cell Line (PMID 27913846)
- Aflatoxin B1 results in increased cysteine-type peptidase activity, in Liver, Cell Line, Spheroids, Cellular (PMID 36941454)
- Aflatoxin B1 results in increased detection of oxidative stress, in Liver, Cell Line, Spheroids, Cellular (PMID 36941454)
- [Aflatoxin B1 results in increased detection of oxidative stress] which results in increased abundance of Reactive Oxygen Species, in Liver, Cell Line, Spheroids, Cellular (PMID 36941454)
- [Aflatoxin B1 co-treated with Benzo(a)pyrene] promotes the reaction [[CYP1A1 protein results in increased DNA catabolic process, endonucleolytic] which results in increased abundance of 8-Hydroxy-2'-Deoxyguanosine], in Bronchi, Epithelial Cells, Cell Line, Transformed, Intracellular Space (PMID 38382706)
- Aflatoxin B1 promotes the reaction [[CYP1A1 protein results in increased DNA catabolic process, endonucleolytic] which results in increased abundance of 8-Hydroxy-2'-Deoxyguanosine], in Bronchi, Epithelial Cells, Cell Line, Transformed, Intracellular Space (PMID 38382706)
- Aflatoxin B1 promotes the reaction [[CYP1A1 protein results in increased DNA catabolic process, endonucleolytic] which results in increased abundance of Reactive Oxygen Species], in Bronchi, Epithelial Cells, Cell Line, Transformed, Intracellular Space (PMID 38382706)
- Aflatoxin B1 results in increased DNA catabolic process, endonucleolytic, in Bronchi, Epithelial Cells, Cell Line, Transformed (PMID 38382706)
- CYP1A1 protein promotes the reaction [Aflatoxin B1 results in increased DNA catabolic process, endonucleolytic], in Bronchi, Epithelial Cells, Cell Line, Transformed (PMID 38382706)
- [CYP1A1 protein results in increased susceptibility to Aflatoxin B1] which results in increased DNA catabolic process, endonucleolytic, in Bronchi, Epithelial Cells, Cell Line, Transformed (PMID 38382706)
- Aflatoxin B1 results in decreased DNA methylation on cytosine within a CG sequence, in Hep G2 Cells (PMID 27017951)
- [gluconic acid co-treated with Zinc Sulfate] inhibits the reaction [Aflatoxin B1 results in decreased DNA methylation on cytosine within a CG sequence], in Hep G2 Cells (PMID 27017951)
- Zinc Sulfate inhibits the reaction [Aflatoxin B1 results in decreased DNA methylation on cytosine within a CG sequence], in Hep G2 Cells (PMID 27017951)
- Aflatoxin B1 results in increased DNA modification, in Caco-2 Cells (PMID 32106047)
- Aflatoxin B1 results in decreased DNA synthesis involved in DNA replication, in Liver, Cell Line, Tumor (PMID 33164849)
- [Aflatoxin B1 affects mitotic cell cycle process] which results in increased G0 to G1 transition, in Hepatocytes, Cell Line, Transformed (PMID 34396909)
- [Aflatoxin B1 affects mitotic cell cycle process] which results in decreased G2/M transition of mitotic cell cycle, in Hepatocytes, Cell Line, Transformed (PMID 34396909)
- [Aflatoxin B1 results in increased negative regulation of mitotic cell cycle] which results in increased G2/M transition of mitotic cell cycle, in HCT116 Cells (PMID 32106047)
- TP53 protein affects the reaction [[Aflatoxin B1 results in increased negative regulation of mitotic cell cycle] which results in increased G2/M transition of mitotic cell cycle], in HCT116 Cells (PMID 32106047)
- Aflatoxin B1 results in decreased glutathione biosynthetic process, in Hep G2 Cells (PMID 18636399)
- [leontopodic acid co-treated with Aflatoxin B1] results in decreased glutathione biosynthetic process, in Hep G2 Cells (PMID 18636399)
- Aflatoxin B1 affects glutathione metabolic process, in HEK293 Cells (PMID 34089297)
- [Aflatoxin B1 affects glutathione metabolic process] which results in increased abundance of Glutathione, in HEK293 Cells (PMID 34089297)
- Aflatoxin B1 results in increased glutathione transferase activity, in Hep G2 Cells (PMID 18636399)
- Aflatoxin B1 affects lipid catabolic process, in HEK293 Cells (PMID 34089297)
- [Aflatoxin B1 affects lipid catabolic process] which results in decreased abundance of Malondialdehyde, in HEK293 Cells (PMID 34089297)
- Aflatoxin B1 results in increased lipid oxidation, in Hep G2 Cells (PMID 20737424)
- [Aflatoxin B1 results in increased lipid oxidation] which results in increased abundance of Malondialdehyde, in Hep G2 Cells (PMID 20737424)
- [Plant Extracts results in decreased abundance of Reactive Oxygen Species] inhibits the reaction [Aflatoxin B1 results in increased lipid oxidation], in Hep G2 Cells (PMID 20737424)
- [Plant Extracts results in decreased abundance of Reactive Oxygen Species] inhibits the reaction [[Aflatoxin B1 results in increased lipid oxidation] which results in increased abundance of Malondialdehyde], in Hep G2 Cells (PMID 20737424)
- Aflatoxin B1 results in increased membrane depolarization, in Liver, Cell Line, Spheroids, Cellular, Mitochondria (PMID 36941454)
- 2,4,3',5'-tetramethoxystilbene inhibits the reaction [Aflatoxin B1 results in increased micronucleus organization], in Hepatocytes, Cell Line (PMID 36442682)
- 2,4,3',5'-tetramethoxystilbene inhibits the reaction [Aflatoxin B1 results in increased micronucleus organization], in Lymphocytes, Cell Line (PMID 36442682)
- 2,4,3',5'-tetramethoxystilbene inhibits the reaction [CYP1B1 protein promotes the reaction [Aflatoxin B1 results in increased micronucleus organization]], in Hepatocytes, Cell Line (PMID 36442682)
- 2,4,3',5'-tetramethoxystilbene inhibits the reaction [CYP1B1 protein promotes the reaction [Aflatoxin B1 results in increased micronucleus organization]], in Lymphocytes, Cell Line (PMID 36442682)
- 2,4,3',5'-tetramethoxystilbene inhibits the reaction [[CYP1B1 protein results in increased susceptibility to Aflatoxin B1] which results in increased micronucleus organization], in Hepatocytes, Cell Line (PMID 36442682)
- 2,4,3',5'-tetramethoxystilbene inhibits the reaction [[CYP1B1 protein results in increased susceptibility to Aflatoxin B1] which results in increased micronucleus organization], in Lymphocytes, Cell Line (PMID 36442682)
- Aflatoxin B1 results in increased micronucleus organization, in Hepatocytes, Cell Line, Transformed, Spheroids, Cellular (PMID 34762139)
- Aflatoxin B1 results in increased micronucleus organization, in Hepatocytes, Cell Line (PMID 36442682)
- Aflatoxin B1 results in increased micronucleus organization, in Lymphocytes, Cell Line (PMID 36442682)
- [CYP1A1 protein results in increased susceptibility to Aflatoxin B1] which results in increased micronucleus organization, in Bronchi, Epithelial Cells, Cell Line, Transformed (PMID 38382706)
- [CYP1A1 protein results in increased susceptibility to Aflatoxin B1] which results in increased micronucleus organization, in Lung, Fibroblasts, Cell Line, Transformed (PMID 38382706)
- [[CYP1A1 protein results in increased susceptibility to Aflatoxin B1] which results in increased micronucleus organization] which results in increased expression of CENPB protein, in Bronchi, Epithelial Cells, Cell Line, Transformed (PMID 38382706)
- [CYP1A2 protein results in increased susceptibility to Aflatoxin B1] which results in increased micronucleus organization, in Lung, Cell Line, Transformed (PMID 31733235)
- CYP1B1 protein promotes the reaction [Aflatoxin B1 results in increased micronucleus organization], in Hepatocytes, Cell Line (PMID 36442682)
- CYP1B1 protein promotes the reaction [Aflatoxin B1 results in increased micronucleus organization], in Lymphocytes, Cell Line (PMID 36442682)
- [CYP1B1 protein results in increased susceptibility to Aflatoxin B1] which results in increased micronucleus organization, in Hepatocytes, Cell Line (PMID 36442682)
- [CYP1B1 protein results in increased susceptibility to Aflatoxin B1] which results in increased micronucleus organization, in Lymphocytes, Cell Line (PMID 36442682)
- Aflatoxin B1 affects mitotic cell cycle process, in Hepatocytes, Cell Line, Transformed (PMID 34396909)
- [Aflatoxin B1 results in increased negative regulation of mitotic cell cycle] which results in decreased mitotic DNA replication, in HCT116 Cells (PMID 32106047)
- [Aflatoxin B1 results in increased negative regulation of mitotic cell cycle] which results in increased mitotic S phase, in Fetus, Hepatocytes, Cell Line, Transformed (PMID 32607778)
- Aflatoxin B1 results in increased negative regulation of cell population proliferation, in Hep G2 Cells (PMID 33164849, 33811995)
- [CYP2J2 mRNA results in increased susceptibility to Aflatoxin B1] which results in increased negative regulation of cell population proliferation, in HEK293 Cells (PMID 29555536)
- [CYP3A4 mRNA results in increased susceptibility to Aflatoxin B1] which results in increased negative regulation of cell population proliferation, in HEK293 Cells (PMID 29555536)
- Oxygen deficiency inhibits the reaction [Aflatoxin B1 results in increased negative regulation of cell population proliferation], in Hep G2 Cells (PMID 33811995)
- 1-aminobenzotriazole inhibits the reaction [Aflatoxin B1 results in increased negative regulation of cellular metabolic process], in Liver, Hepatocytes, Cells, Cultured (PMID 29445054)
- 1-aminobenzotriazole inhibits the reaction [Aflatoxin B1 results in increased negative regulation of cellular metabolic process], in Hepatocytes, Cell Line, Tumor (PMID 29445054)
- Aflatoxin B1 results in increased negative regulation of cellular metabolic process, in Liver, Hepatocytes, Cells, Cultured (PMID 29445054)
- Aflatoxin B1 results in increased negative regulation of cellular metabolic process, in Hepatocytes, Cell Line, Tumor (PMID 29445054)
- Aflatoxin B1 results in increased negative regulation of mitotic cell cycle, in Hep G2 Cells (PMID 27017951)
- Aflatoxin B1 results in increased negative regulation of mitotic cell cycle, in HCT116 Cells (PMID 32106047)
- Aflatoxin B1 results in increased negative regulation of mitotic cell cycle, in Fetus, Hepatocytes, Cell Line, Transformed (PMID 32607778)
- [Zinc Sulfate co-treated with gluconic acid] inhibits the reaction [Aflatoxin B1 results in increased negative regulation of mitotic cell cycle], in Hep G2 Cells (PMID 27017951)
- Zinc Sulfate inhibits the reaction [Aflatoxin B1 results in increased negative regulation of mitotic cell cycle], in Hep G2 Cells (PMID 27017951)
- Aflatoxin B1 results in increased peptidyl-arginine methylation, in Cell Line (PMID 27242039)
- Aflatoxin B1 affects positive regulation of cell death, in Hep G2 Cells (PMID 23397584)
- Aflatoxin B1 results in increased positive regulation of cell death, in Hepatocytes, Cells, Cultured (PMID 22524704)
- Aflatoxin B1 results in increased positive regulation of cell death, in Hepatocytes, Cell Line, Tumor (PMID 18347083, 20233841, 22447115)
- Aflatoxin B1 results in increased positive regulation of cell death, in Hep G2 Cells (PMID 20737424)
- Ketoconazole inhibits the reaction [Aflatoxin B1 results in increased positive regulation of cell death], in Hepatocytes, Cells, Cultured (PMID 22524704)
- Ketoconazole inhibits the reaction [Aflatoxin B1 results in increased positive regulation of cell death], in Hepatocytes, Cell Line, Tumor (PMID 20233841)
- [Plant Extracts results in decreased abundance of Reactive Oxygen Species] inhibits the reaction [Aflatoxin B1 results in increased positive regulation of cell death], in Hep G2 Cells (PMID 20737424)
- 1,3-bis(4-hydroxyphenyl)-4-methyl-5-(4-(2-piperidinylethoxy)phenol)-1H-pyrazole inhibits the reaction [Aflatoxin B1 results in decreased positive regulation of cell population proliferation], in MCF-7 Cells (PMID 28965971)
- 2-(2-amino-3-methoxyphenyl)-4H-1-benzopyran-4-one inhibits the reaction [Aflatoxin B1 results in decreased positive regulation of cell population proliferation], in MCF-7 Cells (PMID 28965971)
- [2-(2-amino-3-methoxyphenyl)-4H-1-benzopyran-4-one results in increased susceptibility to [Zearalenone co-treated with Aflatoxin B1]] which results in increased positive regulation of cell population proliferation, in MCF-7 Cells (PMID 28965971)
- 4-(6-bromo-1,3-benzodioxol-5-yl)-3a,4,5,9b-3H-cyclopenta(c)quinoline inhibits the reaction [Aflatoxin B1 results in decreased positive regulation of cell population proliferation], in MCF-7 Cells (PMID 28965971)
- Aflatoxin B1 inhibits the reaction [Zearalenone results in increased positive regulation of cell population proliferation], in MCF-7 Cells (PMID 28965971)
- Aflatoxin B1 results in decreased positive regulation of cell population proliferation, in MCF-7 Cells (PMID 28965971)
- pyrazolanthrone inhibits the reaction [Aflatoxin B1 results in decreased positive regulation of cell population proliferation], in MCF-7 Cells (PMID 28965971)
- [pyrazolanthrone results in increased susceptibility to [Zearalenone co-treated with Aflatoxin B1]] which results in increased positive regulation of cell population proliferation, in MCF-7 Cells (PMID 28965971)
- SB 203580 inhibits the reaction [Aflatoxin B1 results in decreased positive regulation of cell population proliferation], in MCF-7 Cells (PMID 28965971)
- [SB 203580 results in increased susceptibility to [Zearalenone co-treated with Aflatoxin B1]] which results in increased positive regulation of cell population proliferation, in MCF-7 Cells (PMID 28965971)
- Aflatoxin B1 results in increased positive regulation of cysteine-type endopeptidase activity involved in execution phase of apoptosis, in Hep G2 Cells (PMID 28943387)
- Aflatoxin B1 results in increased positive regulation of cysteine-type endopeptidase activity involved in execution phase of apoptosis, in Liver, Cell Line, Transformed (PMID 28943387)
- Aflatoxin B1 results in increased positive regulation of cytosolic calcium ion concentration, in Placenta, Cell Line, Tumor (PMID 26026912)
- Aflatoxin B1 inhibits the reaction [Zearalenone results in increased positive regulation of DNA biosynthetic process], in MCF-7 Cells (PMID 28965971)
- Aflatoxin B1 promotes the reaction [Sodium Hydroxide results in increased positive regulation of DNA duplex unwinding], in Liver, Cell Line, Tumor (PMID 33164849)
- Aflatoxin B1 results in increased positive regulation of protein kinase C signaling, in Placenta, Cell Line, Tumor (PMID 26026912)
- Aflatoxin B1 results in increased positive regulation of reactive oxygen species biosynthetic process, in Liver, Cell Line, Transformed (PMID 28943387)
- Aflatoxin B1 results in increased positive regulation of reactive oxygen species biosynthetic process, in Hep G2 Cells (PMID 20737424)
- Aflatoxin B1 results in increased positive regulation of response to DNA damage stimulus, in Liver, Cell Line, Tumor (PMID 33164849)
- [Aflatoxin B1 results in increased positive regulation of response to DNA damage stimulus] which results in increased phosphorylation of H2AX protein, in Liver, Cell Line, Tumor (PMID 33164849)
- Vanadates inhibits the reaction [Aflatoxin B1 results in increased positive regulation of response to DNA damage stimulus], in Liver, Cell Line, Tumor (PMID 33164849)
- Vanadates inhibits the reaction [[Aflatoxin B1 results in increased positive regulation of response to DNA damage stimulus] which results in increased phosphorylation of H2AX protein], in Liver, Cell Line, Tumor (PMID 33164849)
- Aflatoxin B1 results in increased protein aggregate center assembly, in Liver, Cell Line, Spheroids, Cellular (PMID 36941454)
- Aflatoxin B1 results in increased protein lipidation, in Hepatocytes, Cell Line, Transformed (PMID 34396909)
- Aflatoxin B1 affects reactive nitrogen species metabolic process, in HEK293 Cells (PMID 34089297)
- [Aflatoxin B1 affects reactive nitrogen species metabolic process] which results in increased abundance of Reactive Nitrogen Species, in HEK293 Cells (PMID 34089297)
- Aflatoxin B1 promotes the reaction [N,N,N',N'-tetrakis(2-pyridylmethyl)ethylenediamine results in increased reactive oxygen species biosynthetic process], in Hep G2 Cells (PMID 27017951)
- Aflatoxin B1 results in increased reactive oxygen species biosynthetic process, in Hep G2 Cells (PMID 18636399, 27017951)
- leontopodic acid inhibits the reaction [Aflatoxin B1 results in increased reactive oxygen species biosynthetic process], in Hep G2 Cells (PMID 18636399)
- Zinc Sulfate inhibits the reaction [Aflatoxin B1 results in increased reactive oxygen species biosynthetic process], in Hep G2 Cells (PMID 27017951)
- Aflatoxin B1 affects reactive oxygen species metabolic process, in Caco-2 Cells (PMID 32106047)
- Aflatoxin B1 affects reactive oxygen species metabolic process, in Fetus, Hepatocytes, Cell Line, Transformed (PMID 32607778)
- Aflatoxin B1 affects reactive oxygen species metabolic process, in Neurons, Cell Line, Tumor (PMID 34748853)
- Aflatoxin B1 affects reactive oxygen species metabolic process, in Hepatocytes, Cell Line, Transformed (PMID 34396909)
- [Aflatoxin B1 affects reactive oxygen species metabolic process] which results in decreased abundance of Reactive Oxygen Species, in Neurons, Cell Line, Tumor (PMID 34748853)
- [Aflatoxin B1 affects reactive oxygen species metabolic process] which results in increased abundance of Reactive Oxygen Species, in Caco-2 Cells (PMID 32106047)
- [Aflatoxin B1 affects reactive oxygen species metabolic process] which results in increased abundance of Reactive Oxygen Species, in Fetus, Hepatocytes, Cell Line, Transformed (PMID 32607778)
- [Aflatoxin B1 affects reactive oxygen species metabolic process] which results in increased abundance of Reactive Oxygen Species, in Hepatocytes, Cell Line, Transformed (PMID 34396909)
- Aflatoxin B1 results in increased reactive oxygen species metabolic process, in Hep G2 Cells (PMID 24211421)
- diphenyleneiodonium inhibits the reaction [[Aflatoxin B1 affects reactive oxygen species metabolic process] which results in increased abundance of Reactive Oxygen Species], in Hepatocytes, Cell Line, Transformed (PMID 34396909)
- Aflatoxin B1 affects regulation of mitochondrial membrane potential, in Hep G2 Cells (PMID 27017951)
- Aflatoxin B1 affects regulation of mitochondrial membrane potential, in Fetus, Hepatocytes, Cell Line, Transformed, Mitochondria (PMID 32607778)
- N,N,N',N'-tetrakis(2-pyridylmethyl)ethylenediamine promotes the reaction [Aflatoxin B1 affects regulation of mitochondrial membrane potential], in Hep G2 Cells (PMID 27017951)
- Aflatoxin B1 affects superoxide anion generation, in Caco-2 Cells (PMID 32106047)
- [Aflatoxin B1 affects superoxide anion generation] which results in increased abundance of Superoxides, in Caco-2 Cells (PMID 32106047)
- CYP3A4 protein promotes the reaction [[Doxorubicin co-treated with Aflatoxin B1] results in increased tight junction disassembly], in Colon, Epithelial Cells, Cell Line, Tumor (PMID 36100150)
- [Doxorubicin co-treated with Aflatoxin B1] results in increased tight junction disassembly, in Colon, Epithelial Cells, Cell Line, Tumor (PMID 36100150)
- Aflatoxin B1 results in decreased wound healing, spreading of cells, in Hepatocytes, Cell Line, Transformed (PMID 34396909)
